Organism: Burkholderia ambifaria (strain MC40-6)

Sub-pathway: isopentenyl diphosphate from 1-deoxy-D-xylulose 5-phosphate
Step 1 of 6: 1-deoxy-D-xylulose 5-phosphate reductoisomerase, gene dxr (BamMC406_1915), UniProt B1YS68, EC 1.1.1.267
  1-deoxy-D-xylulose 5-phosphate + NADPH + H(+) => 2-C-methyl-D-erythritol 4-phosphate + NADP(+) [RHEA:13717]
  Cofactors: Mg(2+), Mn(2+)
  Evidence for the pathway: by sequence model
Step 3 of 6: 4-diphosphocytidyl-2-C-methyl-D-erythritol kinase, gene ispE (BamMC406_2719), UniProt B1YN51, EC 2.7.1.148
  4-CDP-2-C-methyl-D-erythritol + ATP = 4-CDP-2-C-methyl-D-erythritol 2-phosphate + ADP + H(+) [RHEA:18437]
  Evidence for the pathway: by sequence model
Step 4 of 6: 2-C-methyl-D-erythritol 2,4-cyclodiphosphate synthase, gene ispF (BamMC406_1857), UniProt B1YS10, EC 4.6.1.12
  4-CDP-2-C-methyl-D-erythritol 2-phosphate = 2-C-methyl-D-erythritol 2,4-cyclic diphosphate + CMP [RHEA:23864]
  Cofactors: a divalent metal cation
  Function: Involved in the biosynthesis of isopentenyl diphosphate (IPP) and dimethylallyl diphosphate (DMAPP), two major building blocks of isoprenoid compounds. Catalyzes the conversion of 4-diphosphocytidyl-2-C-methyl-D-erythritol 2-phosphate (CDP-ME2P) to 2-C-methyl-D-erythritol 2,4-cyclodiphosphate (ME-CPP) with a corresponding release of cytidine 5-monophosphate (CMP).
  Evidence for the pathway: by sequence model
Step 5 of 6: 4-hydroxy-3-methylbut-2-en-1-yl diphosphate synthase (flavodoxin), gene ispG (BamMC406_1723), UniProt B1YR44, EC 1.17.7.3
  (2E)-4-hydroxy-3-methylbut-2-enyl diphosphate + oxidized [flavodoxin] + H2O + 2 H(+) = 2-C-methyl-D-erythritol 2,4-cyclic diphosphate + reduced [flavodoxin] [RHEA:43604]
  Cofactors: [4Fe-4S] cluster
  Evidence for the pathway: by sequence model

Pathway: isopentenyl diphosphate biosynthesis via DXP pathway (isoprenoid biosynthesis) in Burkholderia ambifaria (strain MC40-6).
